Olfr294 (MGI:MGI:3030128)
GO-CAM causal activity model. Organism: Mus musculus.

Annotated activities:
- Or14a256 acts causally upstream of or within G protein-coupled receptor signaling pathway [sequence alignment: PMID 14611657]
- Or14a256 acts causally upstream of or within sensory perception of smell [sequence alignment: PMID 14611657]
- Or14a256 has olfactory receptor activity [sequence alignment: PMID 14611657]
Other statements:
- Or14a256 (located in membrane) [sequence alignment: PMID 14611657]